Gene list: RAFFAELE_EXP.1_90-105MN_WT/T0-TIMEPOINT_UP
Species: Arabidopsis thaliana
Database: PlantGSEA
Description: Significantly induced-regulated in 90-105mn / Exp.1 upon inoculated wild-type plants compared to the T0 timepoint (Table S1 PubmedID:18326828)
Collection: Literature

Genes (175):
BAG1, DLAH, GPAT4, AT2G16900, SULTR1;2, AT1G55210, PER4, SPX1, PAL2, AT4G30470, PAL1, HLECRK, AGP12, DFL2, AT1G30700, LOX4, GSTU4, 4CL5, cwINV6, CER2, AT5G26220, AT4G36500, EXL4, DIC2, AT4G22470,
AT1G05340, LOX3, ABCB14, AT1G25400, AT4G25830, HA2, AT3G03990, FRK1, AT5G55620, AT2G42360, AT1G51820, AT4G28400, NRT2.6, PAS2, AT2G26440, CRK7, LOX2, AT2G18690, MSRB9, EXO70H1, ARGAH2, AT1G51890, XTH18, KCS1, MSS3,
AT5G52760, AT1G07160, BIP3, AT1G56060, AT4G08850, GID1B, PAD3, AT5G05190, AAC2, AT3G44590, EDS16, PK1B, PBP1, AT4G35320, ERF4, WRKY22, AT3G13950, AT1G02360, WRKY17, ZAT11, AT3G51450, CER3, AT3G55470, LTPG1, CLH1,
AT1G76600, AT3G02840, AT3G56880, AT3G57460, AT1G22410, AT1G35180, Hsp70-2, CDPK1, CCR2, AT3G57450, AT2G30550, CRK36, ZCF37, PLL4, DHNAT1, AT2G27660, AOC1, AT5G24760, CAF1a, WRKY11, AT5G53110, RING1, KCS20, AT5G58150, AT5G47330,
AT5G17630, OMT1, ABCB21, LHT7, AT5G52810, PSK2, AT1G48860, CYP86A2, GPX2, AT5G03610, APR3, AT5G39670, GAD4, PHF1, CAD9, SS2, AT3G01720, GCL1, BAP1, NPC3, COBL2, TCH4, MYB15, PS2, AT1G19450,
ATSDI1, TPX1, COBL5, AT3G13310, AT1G51920, AT5G67340, WRKY48, WRKY46, AT1G59910, SULTR4;1, DUR3, AT4G20460, AT5G12420, AOC3, AT2G17500, AT3G55840, TAT3, KCS10, ZF3, G6PD6, ZIP11, PHI-1, ACA2, PMT5, B120,
JAZ1, AT4G03450, AT1G28600, EXO, AT1G57630, RHL41, AT3G47540, CER10, AT4G39670, MYBR1, GBF6, KCS3, HCD1, AT1G23850, AT4G25030, AT1G11100, KCR1, STZ, AT1G04770, GLP5, LTP2, LACS3, PSK4, ATR2, JR1
